Caption: Schematic phenylpropanoid biosynthetic pathway comparing gene expression and metabolites content of C. japonicum. The gene expression is represented by the intensity of the blue or red color. The unit variance scaling data is represented by the intensity of the blue or red (gene expression) and green or red (metabolites content) color as the box at the bottom right. The gray boxes represent the metabolites that could not be detected. 4CL1, 4-coumarate-CoA ligase-like 6; 4CL2, 4-coumaroyl CoA ligase; 4CL3, 4-coumarate-CoA ligase-like 5; C3H, p-coumarate 3-hydroxylase; C4H, cinnamate 4-hydroxylase; CHI, chalcone isomerase; CHS, chalcone synthase; COMT, caffeic acid 3-O-methyltransferase; DFR, dihydroflavonol 4-reductase; F3H, flavanone 3-hydroxylase; F3′H, flavonoid 3′-hydroxylase; FLS, flavonol synthase; FS II, flavone synthase II; HCT, shikimate O-hydroxycinnamoyl transferase; HQT, hydroxycinnamoyl CoA quinate transferase; and PAL, phenylalanine ammonia-lyase.
Paper: Integrated Analysis of Transcriptome and Metabolome in Cirsium japonicum Fisch ex DC. Yun Ji Park, et al. ACS Omega. 2020 Nov 17;5(45):29312-29324. PMC7675961, Figure 7
Pathway figure: Schematic phenylpropanoid biosynthetic pathway comparing gene expression and metabolites content of C
